Enzyme: flavonol-3-O-beta-glucoside O-malonyltransferase
EC 2.3.1.116
Class: Transferases > Acyltransferases > Transferring groups other than aminoacyl groups
Systematic name: malonyl-CoA:flavonol-3-O-beta-D-glucoside 6''-O-malonyltransferase
Also called: flavonol 3-O-glucoside malonyltransferase; MAT-3; malonyl-coenzyme A:flavonol-3-O-glucoside malonyltransferase

Reaction
- malonyl-CoA + flavonol 3-O-beta-D-glucoside = CoA + flavonol 3-O-(6-O-malonyl-beta-D-glucoside)

Reactions in KEGG
- Malonyl-CoA + Flavonol 3-O-beta-D-glucoside <=> CoA + Flavonol 3-O-(6-O-malonyl-beta-D-glucoside) (R04356)
- Isoquercitrin + Malonyl-CoA <=> Quercetin 3-O-(6-O-malonyl-beta-D-glucoside) + CoA (R06797)

Substrates
- malonyl-CoA; flavonol 3-O-beta-D-glucoside

Products
- CoA; flavonol 3-O-(6-O-malonyl-beta-D-glucoside)

Pathways
- Flavone and flavonol biosynthesis (map00944)

History
- EC 2.3.1.116 created 1989

References
- Matern U et al. Further characterization and regulation of malonyl-coenzyme A: flavonoid glucoside malonyltransferases from parsley cell suspension cultures. Arch Biochem Biophys 226:206-17 (1983) PMID:6639051
